Pathway figure: Cell-type specific crosstalk between p38 MAPK and Rho signaling in lung micro- and macrovascular barrier dysfunction induced by Staphylococcus aureus-derived pathogens
Paper: Cell-type specific crosstalk between p38 MAPK and Rho signaling in lung micro- and macrovascular barrier dysfunction induced by Staphylococcus aureus-derived pathogens. Tinghuai Wu, et al. Transl Res. ;162(1):45-55. PMC4075464, F6

Caption: Stimulation of both, microvascular and macrovascular EC, with LTA/PepG triggers Rho, p38 MAPK and NFκB signaling leading to cytoskeletal remodeling, stress fiber formation and endothelial barrier dysfunction. In HPAEC, LTA/PepG-induced p38 MAPK activation is attenuated by inhibition of Rho kinase, while activation of Rho kinase is not affected by inhibition of p38 MAPK. In contrast, the Rho - p38 MAPK crosstalk in microvascular EC is bi-directional, as inhibition of either pathway affected its counterpart. Finally, both Rho and p38 MAPK pathways modulate LTA/PepG-induced activation of NFκB pathway.
